# Nomega-hydroxy-L-arginine amidinohydrolase
EC 3.5.3.25
Class: Hydrolases > Acting on carbon-nitrogen bonds, other than peptide bonds > In linear amidines
Systematic name: Nomega-hydroxy-L-arginine amidinohydrolase
Also called: dcsB (gene name)

[Reaction]
- Nomega-hydroxy-L-arginine + H2O = L-ornithine + hydroxyurea

[Reactions in KEGG]
- N(omega)-Hydroxyarginine + H2O <=> L-Ornithine + Hydroxyurea (R10466)

[Substrates]
- Nomega-hydroxy-L-arginine; H2O

[Products]
- L-ornithine; hydroxyurea

[Pathways]
- Biosynthesis of various antibiotics (map00998)
- Metabolic pathways (map01100)
- Biosynthesis of secondary metabolites (map01110)

[Comment]
- The enzyme participates in the biosynthetic pathway of D-cycloserine, an antibiotic substance produced by several Streptomyces species.

[Orthologs]
- Nomega-hydroxy-L-arginine amidinohydrolase (dcsB, K19723)

[History]
- EC 3.5.3.25 created 2013

[References]
- Kumagai T et al. Molecular cloning and heterologous expression of a biosynthetic gene cluster for the antitubercular agent D-cycloserine produced by Streptomyces lavendulae. Antimicrob Agents Chemother 54:1132-9 (2010) PMID:20086163
- Kumagai T et al. Heme protein and hydroxyarginase necessary for biosynthesis of D-cycloserine. Antimicrob Agents Chemother 56:3682-9 (2012) PMID:22547619
